Riboflavin metabolism in an organism that the file does not name
Subsystem of OptFlux repository model iCyn731, a genome-scale metabolic model of an organism that the file does not name. It holds 9 reactions and 5 genes.
The model file names no subsystems; reactions are grouped by the subsystem or pathway that their identifiers have in BiGG, VMH, KEGG or MetaCyc, so a group may be only a fragment of its pathway.

1. GTP cyclohydrolase II, EC 3.5.4.25
   3 H2O + GTP → H+ + PPi + Formate + 2,5-Diamino-6-(5'-phosphoribosylamino)-4-pyrimidineone  (cytosol)
   Genes: Cyan7425_2537

2. 2,5-Diamino-6-hydroxy-4-(5-phosphoribosylamino)-pyrimidine, EC 3.5.4.26
   H2O + H+ + 2,5-Diamino-6-(5'-phosphoribosylamino)-4-pyrimidineone → NH3 + 5-Amino-6--5-phosphoribosylaminouracil  (cytosol)
   Genes: Cyan7425_4355

3. 5-amino-6-(5-phosphoribitylamino)uracil:NADP+ 1'-oxidoreductase, EC 1.1.1.193
   H+ + NADPH + 5-Amino-6--5-phosphoribosylaminouracil → NADP + 5-Amino-6--5-phosphoribitylaminouracil  (cytosol)
   Genes: Cyan7425_4355

4. pyrimidine phosphatase, EC 3.1.3.-
   H2O + 5-Amino-6--5-phosphoribitylaminouracil → H+ + Phosphate + 4--1-D-Ribitylamino-5-aminouracil  (cytosol)

5. 6,7-Dimethyl-8-(1-D-ribityl)lumazine:6,7-dimethyl-8-(1-D-ribityl), EC 2.5.1.9
   4--1-D-Ribitylamino-5-aminouracil + 3-4-dihydroxy-2-butanone4-phosphate → 2 H2O + H+ + Phosphate + 6-7-Dimethyl-8--1-D-ribityllumazine  (cytosol)
   Genes: Cyan7425_2569

6. Riboflavin synthase, EC 2.5.1.9
   2 6-7-Dimethyl-8--1-D-ribityllumazine → Riboflavin + 4--1-D-Ribitylamino-5-aminouracil  (cytosol)
   Genes: Cyan7425_4388

7. ATP:riboflavin 5'-phosphotransferase, EC 2.7.1.26
   ATP + Riboflavin → ADP + FMN  (cytosol)
   Genes: Cyan7425_2384

8. ATP:FMN adenylyltransferase, EC 2.7.7.2
   H+ + ATP + FMN → PPi + FAD  (cytosol)
   Genes: Cyan7425_2384

9. 3,4-Dihydroxy-2-butanone 4-phosphate synthase, EC 4.1.99.12
   D-Ribulose5-phosphate → H+ + Formate + 3-4-dihydroxy-2-butanone4-phosphate  (cytosol)
   Genes: Cyan7425_2537